TAAR2 (trace amine associated receptor 2)
Signalling relations curated in SPIKE. Organism: Homo sapiens.

- Member of: Rhodopsin-alpha (family)